ENTPD1: innate immunity interactions
Curated in InnateDB. Organism: Homo sapiens.

- STAT3 interacts with ENTPD1 (physical association; ENTPD1 dna). chromatin immunoprecipitation assay, dendritic cell, spleen, PMID 23995234
- Stat1 interacts with ENTPD1 (physical association; ENTPD1 dna). chromatin immunoprecipitation assay, dendritic cell, spleen, PMID 23995234